Isoleucine biosynthesis in an organism that the file does not name
Subsystem of OptFlux repository model iMA871, a genome-scale metabolic model of an organism that the file does not name. It holds 5 reactions and 14 genes.

- 2-Oxobutanoate_C4H6O3 + Pyruvate_C3H4O3 → 2-Aceto-2-hydroxy butyrate + CO2_CO2 in the mitochondria. Acetolactate synthase (EC 2.2.1.6), encoded by ((g35805 or g51385) or g139646) or g210558.
- NADPH_C21H30N7O17P3 + 2-Aceto-2-hydroxy butyrate → NADP(+)_C21H28N7O17P3 + (R)-2,3-dihydroxy-3-methylbutanoate_C5H10O4 in the mitochondria. Ketol-acid reductoisomerase (EC 1.1.1.86), encoded by g212581.
- (R)-2,3-dihydroxy-3-methylbutanoate_C5H10O4 → H2O_H2O + 3-Methyl-2-oxobutanoate_C5H8O3 in the mitochondria. Dihydroxy acid dehydratase (EC 4.2.1.9), encoded by (((g181283 or g179001) or g53523) or g42733) or g54174.
- L-Glutamate_C5H9NO4 + 3-Methyl-2-oxobutanoate_C5H8O3 ⇌ L-Isoleucine_C6H13NO2 + 2-Oxoglutarate_C5H6O5 in the mitochondria. Branched chain amino acid aminotransferase (EC 2.6.1.42), encoded by ((g43811 or g197362) or g190990) or g124698.
- 3-Methyl-2-oxobutanoate_C5H8O3 + L-Glutamate_C5H9NO4 ⇌ L-Isoleucine_C6H13NO2 + 2-Oxoglutarate_C5H6O5 in the cytoplasm. Branched chain amino acid aminotransferase (EC 2.6.1.42), encoded by ((g43811 or g197362) or g190990) or g124698.